Metabolic folate pathway
Genetic variation in the folate metabolic pathway and risk of childhood leukemia. Tracy J. Lightfoot, et al. Blood. 2010 May 13;115(19):3923-3929. PMC2869556, Figure 1

Metabolic folate pathway. Metabolites: 5-MeTHF indicates 5-methyltetrahydrofolate; 10-formyl THF, 10-formyltetrahydrofolate; SAM, adenosylmethionine; SAH, S-adenosylhomocysteine; DHF, dihydrofolate; THF, tetrahydrofolate; dTMP, deoxythymidine monophosphate; and dUMP, deoxyuridine monophosphate. Enzymes: MTR indicates methionine synthase; SHMT, serine hydroxymethyltransferase; MTHFR, 5,10-methylenetetrahydrofolate reductase; and TS, thymidylate synthase.

Text mining of the figure suggests these Homo sapiens genes: MTRR, MTR, MTHFR, DHFR
